A KEGG ortholog group

Diseases
  Macrocephaly macrosomia facial dysmorphism syndrome (H01308)

Functional classification
  KEGG Orthology (KO) > Brite Hierarchies > Protein families: genetic information processing > Ubiquitin system
  Enzymes > 2. Transferases > 2.3  Acyltransferases > 2.3.2  Aminoacyltransferases > 2.3.2.27  RING-type E3 ubiquitin transferase
  Ubiquitin system > Ubiquitin ligases (E3) > Single Ring-finger type E3 > Other single Ring-finger type E3

The ortholog described above: E3 ubiquitin-protein ligase RNF135
KEGG ortholog K16272
Symbol: RNF135
EC: 2.3.2.27

Genes in model organisms
  Homo sapiens (human): RNF135
  Mus musculus (house mouse): Rnf135
  Rattus norvegicus (rat): Rnf135

References
  Gao D et al. REUL is a novel E3 ubiquitin ligase and stimulator of retinoic-acid-inducible gene-I. PLoS One 4:e5760 (2009) PMID:19484123
